RHEA:11460: ADP-specific glucose/glucosamine kinase

Enzyme classification: EC 2.7.1.147, ADP-specific glucose/glucosamine kinase
Equation: D-glucose + ADP = D-glucose 6-phosphate + AMP + H(+)
Left side:
- D-glucose [D-glucopyranose]: CHEBI:4167; formula C6H12O6, charge 0; SMILES OC[C@H]1OC(O)[C@H](O)[C@@H](O)[C@@H]1O
- ADP [ADP(3−)]: CHEBI:456216; formula C10H12N5O10P2, charge -3; SMILES Nc1ncnc2c1ncn2[C@@H]1O[C@H](COP(=O)([O-])OP(=O)([O-])[O-])[C@@H](O)[C@H]1O
Right side:
- D-glucose 6-phosphate [D-glucopyranose 6-phosphate(2−)]: CHEBI:61548; formula C6H11O9P, charge -2; SMILES O=P([O-])([O-])OC[C@H]1OC(O)[C@H](O)[C@@H](O)[C@@H]1O
- AMP [adenosine 5'-monophosphate(2−)]: CHEBI:456215; formula C10H12N5O7P, charge -2; SMILES Nc1ncnc2c1ncn2[C@@H]1O[C@H](COP(=O)([O-])[O-])[C@@H](O)[C@H]1O
- H(+) [hydron]: CHEBI:15378; formula H, charge 1; SMILES [H+]
Reaction SMILES (left to right): OC[C@H]1OC(O)[C@H](O)[C@@H](O)[C@@H]1O.NC1=NC=NC2=C1N=CN2[C@@H]1O[C@H](COP(=O)([O-])OP(=O)([O-])[O-])[C@@H](O)[C@H]1O>>O=P([O-])([O-])OC[C@H]1OC(O)[C@H](O)[C@@H](O)[C@@H]1O.NC1=NC=NC2=C1N=CN2[C@@H]1O[C@H](COP(=O)([O-])[O-])[C@@H](O)[C@H]1O.[H+]
Status: approved, chemically balanced.
Gene Ontology function: GO:0043843 ADP-specific glucokinase activity
Cross-references: MetaCyc RXN-17001; KEGG R05804

Enzymes curated in Swiss-Prot (11 proteins, 11 organisms):
- Homo sapiens (Human): ADPGK, ADP-dependent glucokinase (Q9BRR6; experimental; PMID:22219026)
- Pyrococcus furiosus (strain ATCC 43587 / DSM 3638 / JCM 8422 / Vc1): glkA, ADP-dependent glucose/glucosamine kinase (Q9V2Z6; experimental; PMID:11098152, PMID:8530474)
- Pyrococcus horikoshii (strain ATCC 700860 / DSM 12428 / JCM 9974 / NBRC 100139 / OT-3): glkA, ADP-dependent glucose/glucosamine kinase (O58328; experimental; PMID:29784881)
- Thermococcus kodakarensis (strain ATCC BAA-918 / JCM 12380 / KOD1) (Pyrococcus kodakaraensis (strain KOD1)): glkA, ADP-dependent glucose/glucosamine kinase (Q5JE39; experimental; PMID:29146530)
- Thermococcus litoralis (strain ATCC 51850 / DSM 5473 / JCM 8560 / NS-C): glkA, ADP-dependent glucose/glucosamine kinase (Q7M537; experimental; PMID:11098152, PMID:23818958)
- Bos taurus (Bovine): ADPGK, ADP-dependent glucokinase (A2VE47)
- Caenorhabditis elegans: C50D2.7, Probable ADP-dependent glucokinase (Q86S40)
- Methanocaldococcus jannaschii (strain ATCC 43067 / DSM 2661 / JAL-1 / JCM 10045 / NBRC 100440) (Methanococcus jannaschii): pfkC, Bifunctional ADP-specific glucokinase/phosphofructokinase (Q58999)
- Mus musculus (Mouse): Adpgk, ADP-dependent glucokinase (Q8VDL4)
- Pyrococcus abyssi (strain GE5 / Orsay): glkA, ADP-dependent glucose/glucosamine kinase (Q9UYQ3; by sequence model)
- Thermococcus sibiricus (strain DSM 12597 / MM 739): glkA, ADP-dependent glucose/glucosamine kinase (C6A124; by sequence model)

Literature: PMID:8530474, PMID:29146530, PMID:11098152
